MIR103A1 (Homo sapiens): relations recorded in Comparative Toxicogenomics Database
Gene-to-gene relations here were derived automatically, often by joining two papers through a shared chemical. They need not mean that one gene acts on the other.

MIR103A1 controls expression of THY1 [PMID 28329833].
MIR103A1 has its state changed by AQP7 [PMID 11972053, 32406909]; AQP9 [PMID 11972053, 19341753, 32406909]; AS3MT [PMID 28537708, 32406909]; CTSL [PMID 23968587, 32406909]; GSTO1 [PMID 16930657, 32406909]; PNP [PMID 12928150, 19248796, 32406909]; SLCO1B1 [PMID 16479312, 32406909].
MIR103A1 is affected by 3,3',5,5'-tetrabromobisphenol A [PMID 28329833]; Resveratrol [PMID 20637737]; arsenite(3-) [PMID 32406909].
MIR103A1 is in a complex with G3BP1.